Pathway figure: Platinum-based drugs for cancer therapy and anti-tumor strategies
Paper: Platinum-based drugs for cancer therapy and anti-tumor strategies. Chunyu Zhang, et al. Theranostics. 2022;12(5):2115-2132. PMC8899578, F9

Caption: Schematic of apoptosis mechanism of Pt NCs. Abundant oxidized Pt ions and Pt NCs coordinate the DNA damage activating the p53 pathway. Adapted with permission from ref , copyright 2017 Elsevier.
